Type: complex
Organism: Homo sapiens

Targets:
1. [this complex] stabilizes 26S Proteasome (complex) by binding. PMID 18786393

Regulator: PAC3-PAC4 proteasomal chaperone complex
Identifier: SIGNOR-C694
Members: PSMG4, PSMG3